Caption: Schematic diagram showing involvement of signal transduction pathway PLC/IP3/Ca2+/CaMK in SKF83959-modulated biosynthesis of FGF-2 in striatal astrocytes. Based on the data shown in the present study and others, it is hypothesized that neurotransmitter dopamine, glutamate, and PI-linked D1-like receptor (PI-linked D1LR) ligand(s) may work together to tightly regulate the basic level of FGF-2 in astrocytes via either elevating or suppressing cytosol calcium levels.
Paper: Activation of Phosphatidylinositol-Linked D1-Like Receptor Modulates FGF-2 Expression in Astrocytes via IP3-Dependent Ca2+ Signaling. Xinhua Zhang, et al. J Neurosci. 2009 Jun 17;29(24):7766-7775. PMC6665616, F9
Pathway figure: Schematic diagram showing involvement of signal transduction pathway PLC/IP3/Ca2+/CaMK in SKF83959-modulated biosynthesis of FGF-2 in striatal astrocytes
